Organism: Homo sapiens
Source: OmniPath curated transcription factor targets

Targets, with the resources that list them (33):
- NANOG (Nanog homeobox): CollecTRI, DoRothEA, ExTRI, HTRI, HTRIdb, NTNU.Curated; PMID 21689639
- NRCAM (neuronal cell adhesion molecule): CollecTRI, DoRothEA, HOCOMOCO, RegNetwork, TFactS, TRED, TRRUST; PMID 12183361
- PRL (prolactin): CollecTRI, DoRothEA, HOCOMOCO, JASPAR, TRRUST; PMID 17240357
- NT5E (5'-nucleotidase ecto): CollecTRI, DoRothEA, RegNetwork, TRED, TRRUST; PMID 10428853
- MYC (MYC proto-oncogene, bHLH transcription factor): CollecTRI, DoRothEA, ExTRI, FANTOM4, KEGG, KEGG-MEDICUS, NTNU.Curated, Pavlidis2021, RegNetwork, SIGNOR, TRED, TRRUST; PMID 17132729, 18202148, 19620402, 19653274
- TCF4 (transcription factor 4): CollecTRI, DoRothEA, TRRUST; PMID 19174556
- CDKN2A (cyclin dependent kinase inhibitor 2A): CollecTRI, DoRothEA, HTRI, HTRIdb; PMID 19340300
- MITF (melanocyte inducing transcription factor): CollecTRI, DoRothEA, ExTRI, FANTOM4, KEGG, NTNU.Curated, RegNetwork, TRED, TRRUST; PMID 10747853, 12048204
- FST (follistatin): CollecTRI, ExTRI, NTNU.Curated, SIGNOR; PMID 24344199
- EDA (ectodysplasin A): CollecTRI, DoRothEA, ExTRI, NTNU.Curated, RegNetwork, TRED, TRRUST; PMID 12039047
- OCA2 (OCA2 melanosomal transmembrane protein): CollecTRI, DoRothEA, SIGNOR, TRRUST; PMID 22234890
- SKP2 (S-phase kinase associated protein 2): CollecTRI, DoRothEA, ExTRI, NTNU.Curated, TRRUST; PMID 19174556
- CEBPA (CCAAT enhancer binding protein alpha): CollecTRI, DoRothEA, SIGNOR, TRRUST; PMID 19620402
- HERC2 (HECT and RLD domain containing E3 ubiquitin protein ligase 2): CollecTRI, DoRothEA, TRRUST; PMID 22234890
- MYCBP (MYC binding protein): CollecTRI, DoRothEA, ExTRI, NTNU.Curated, TFactS, TRRUST; PMID 15979100
- CYLD (CYLD lysine 63 deubiquitinase): CollecTRI, DoRothEA, ExTRI, NTNU.Curated, Pavlidis2021, TRRUST; PMID 22157808, 24577083
- DSG4 (desmoglein 4): CollecTRI, DoRothEA, GEREDB, Pavlidis2021, SIGNOR, TRRUST; PMID 19683850
- RAG2 (recombination activating 2): CollecTRI, DoRothEA, ExTRI, GOA, NTNU.Curated, Pavlidis2021, RegNetwork, TRED, TRRUST; PMID 12244173
- CD1D (CD1d molecule): CollecTRI, DoRothEA, ExTRI, NTNU.Curated, RegNetwork, TRED, TRRUST; PMID 15100293, 20363964
- BIRC5 (baculoviral IAP repeat containing 5): CollecTRI, DoRothEA, GEREDB, KEGG, KEGG-MEDICUS, TFactS, TRRUST; PMID 11517919, 16288908, 17005722, 17063141, 19620402
- TCF3 (transcription factor 3): CollecTRI, DoRothEA, JASPAR, RegNetwork, TRED, TRRUST; PMID 8479911
- MMP7 (matrix metallopeptidase 7): CollecTRI, DoRothEA, ExTRI, KEGG, NTNU.Curated, Pavlidis2021, RegNetwork, TFactS, TRED, TRRUST; PMID 10362259, 10514384, 11158322, 11943708, 12200448, 12782598, 12958188, 15457508 and 1 more
- CHGA (chromogranin A): CollecTRI, DoRothEA, ExTRI, NTNU.Curated, TRRUST; PMID 21551321
- AR (androgen receptor): CollecTRI, DoRothEA, ExTRI, NTNU.Curated, TFactS, TRRUST; PMID 16474850, 16741972, 19351848
- CLDN2 (claudin 2): CollecTRI, DoRothEA, ExTRI, GEREDB, NTNU.Curated, RegNetwork, SIGNOR, TFactS, TRED, TRRUST; PMID 14751232
- ELANE (elastase, neutrophil expressed): CollecTRI, DoRothEA, ExTRI, GEREDB, NTNU.Curated, RegNetwork, SIGNOR, TRED, TRRUST; PMID 14594802, 17360796, 19620402
- CTLA4 (cytotoxic T-lymphocyte associated protein 4): ARACNe-GTEx, CollecTRI, DoRothEA, ExTRI, NTNU.Curated, TRRUST; PMID 16297665
- CTNNB1 (catenin beta 1): CollecTRI, DoRothEA, ExTRI, NTNU.Curated, RegNetwork, TRED, TRRUST; PMID 11326276, 19360103
- MRE11 (MRE11 double strand break repair nuclease): CollecTRI, DoRothEA, ExTRI, HTRI, HTRIdb, NTNU.Curated; PMID 20956948
- SNAI2 (snail family transcriptional repressor 2): CollecTRI, DoRothEA, ExTRI, GEREDB, KEGG, NTNU.Curated, TRRUST; PMID 16179074, 20128911
- CCL7 (C-C motif chemokine ligand 7): CollecTRI, CytReg, DoRothEA, RegNetwork, TFactS, TRED, TRRUST; PMID 11118053
- ESR1 (estrogen receptor 1): CollecTRI, DoRothEA, GOA, TRRUST; PMID 18794125
- CCND1 (cyclin D1): CollecTRI, DoRothEA, ExTRI, JASPAR, KEGG, KEGG-MEDICUS, NTNU.Curated, Pavlidis2021, RegNetwork, SIGNOR, TRED, TRRUST; PMID 10318916, 12748295, 15798764, 17360796, 17666529, 17885813, 19620402, 19653274

Transcription factor: LEF1 (lymphoid enhancer binding factor 1)
